MNXR160673: Transport of PheTrpLeu, Extracellular

Reaction: PMF (MNXM01) [side 1] + Phenylalanyl-Tryptophanyl-Leucine (MNXM744844) [side 1] = PMF (MNXM01) [side 2] + Phenylalanyl-Tryptophanyl-Leucine (MNXM744844) [side 2]
Mass and charge balanced. Transport between compartments.
Compounds:
- PMF (MNXM01; mnx:PMF), H, charge 1, SMILES [H+]
- Phenylalanyl-Tryptophanyl-Leucine (MNXM744844; biggM:phetrpleu), C26H32N4O4, charge 0, SMILES CC(C)C[C@@H](NC(=O)[C@H](CC1=CNC2=C1C=CC=C2)NC(=O)[C@H](N)CC1=CC=CC=C1)C(=O)O

The same reaction in each source database:
- BiGG PHETRPLEUt (Transport of PheTrpLeu, Extracellular): H+ [cytosol] + Phenylalanyl-Tryptophanyl-Leucine [cytosol] = H+ [extracellular] + Phenylalanyl-Tryptophanyl-Leucine [extracellular]
